Peptidoglycan biosynthesis in Desulforapulum autotrophicum (strain ATCC 43914 / DSM 3382 / VKM B-1955 / HRM2) (Desulfobacterium autotrophicum)

Class: Cell wall biogenesis

Member: Phospho-N-acetylmuramoyl-pentapeptide-transferase, gene mraY (HRM2_12680), UniProt C0Q8P0, EC 2.7.8.13
  UDP-N-acetyl-alpha-D-muramoyl-L-alanyl-gamma-D-glutamyl-meso-2,6-diaminopimeloyl-D-alanyl-D-alanine + di-trans,octa-cis-undecaprenyl phosphate = di-trans,octa-cis-undecaprenyl diphospho-N-acetyl-alpha-D-muramoyl-L-alanyl-D-glutamyl-meso-2,6-diaminopimeloyl-D-alanyl-D-alanine + UMP [RHEA:28386]
  Cofactors: Mg(2+)
  Location: Cell inner membrane; Multi-pass membrane protein
  Evidence for the pathway: by sequence model
Member: UDP-N-acetylglucosamine 1-carboxyvinyltransferase, gene murA (HRM2_21930), UniProt C0QDM7, EC 2.5.1.7
  phosphoenolpyruvate + UDP-N-acetyl-alpha-D-glucosamine = UDP-N-acetyl-3-O-(1-carboxyvinyl)-alpha-D-glucosamine + phosphate [RHEA:18681]
  Location: Cytoplasm
  Function: Cell wall formation. Adds enolpyruvyl to UDP-N-acetylglucosamine.
  Evidence for the pathway: by sequence model
Member: UDP-N-acetylmuramate--L-alanine ligase, gene murC (HRM2_12720), UniProt C0Q8P4, EC 6.3.2.8
  UDP-N-acetyl-alpha-D-muramate + L-alanine + ATP = UDP-N-acetyl-alpha-D-muramoyl-L-alanine + ADP + phosphate + H(+) [RHEA:23372]
  Location: Cytoplasm
  Function: Cell wall formation.
  Evidence for the pathway: by sequence model
